Reaction: chlorophyllide a + ADP + phosphate = ATP + Protochlorophyllide + H2O
Not balanced or not checked.
Compounds:
- chlorophyllide a (MNXM1108183; chebi:16900), C35H34MgN4O5, charge 0, SMILES C=CC1=C2C=C3C(C)=C(CC)C4=[N+]3[Mg-2]35N2C(=C1C)C=C1[C@@H](C)[C@H](CCC(=O)O)C(=[N+]13)C1=C2C(=C(C)C(=C4)N25)C(=O)[C@@H]1C(=O)OC
- ADP (MNXM40333; chebi:456216), C10H12N5O10P2, charge -3, SMILES NC1=NC=NC2=C1N=CN2[C@@H]1O[C@H](COP(=O)([O-])OP(=O)([O-])[O-])[C@@H](O)[C@H]1O
- phosphate (MNXM9; chebi:43474), HO4P, charge -2, SMILES [H]OP(=O)([O-])[O-]
- ATP (MNXM3; chebi:30616), C10H12N5O13P3, charge -4, SMILES NC1=NC=NC2=C1N=CN2[C@@H]1O[C@H](COP(=O)([O-])OP(=O)([O-])OP(=O)([O-])[O-])[C@@H](O)[C@H]1O
- Protochlorophyllide (MNXM738917; seedM:cpd01845), C35H31MgN4O5, charge -1, SMILES C=CC1=C(C)/C2=C/C3=N/C(=C4\C5=C(C(=O)[C@@H]4C(=O)OC)C(C)=C4/C=C6\N=C(/C=C/1N2[Mg]N45)C(C)=C6CC)C(CCC(=O)[O-])=C3C
- H2O (WATER; mnx:WATER), H2O, charge 0, SMILES [H]O[H]

The same reaction in each source database:
- ModelSEED: H2O + ATP + H+ + Protochlorophyllide = ADP + Phosphate + Chlorophyllide

Names: ATP-dependent ferredoxin:protochlorophyllide-a 7,8-oxidoreductase; R06282; ferredoxin:protochlorophyllide reductase (ATP-dependent)
EC numbers: 1.18.-.-; 1.3.7.7 (ferredoxin:protochlorophyllide reductase (ATP-dependent))
Source identifiers: ModelSEED rxn04160
MetaNetX MNXR134608
